microRNA 128
KEGG ortholog K17130
Symbol: MIR128

## Pathways
  MicroRNAs in cancer (map05206)

## Functional classification
  KEGG Orthology (KO) > Brite Hierarchies > Protein families: signaling and cellular processes > Exosome
  KEGG Orthology (KO) > Brite Hierarchies > RNA family > Non-coding RNAs
  Exosome > Exosomal RNA > Exosomal RNA of breast milk
  Exosome > Exosomal RNA > Exosomal RNA of saliva
  Non-coding RNAs > Other eukaryotic RNA > Micro RNA

## Genes in model organisms
  Homo sapiens (human): MIR128-1, MIR128-2
  Mus musculus (house mouse): Mir128-1, Mir128-2
  Rattus norvegicus (rat): Mir128-1, Mir128-2
  Danio rerio (zebrafish): mir128-2, mir128-1

## References
  Li M et al. miR-128 and its target genes in tumorigenesis and metastasis. Exp Cell Res 319:3059-64 (2013) PMID:23958464
